Metabolism and Physiological Effects of N-Acetylproline (SMP0126660, PW128263)

Organism: Homo sapiens
Category: Metabolite Pathway / Metabolic

Description
N-Acetyl-L-proline or N-Acetylproline, belongs to the class of organic compounds known as N-acyl-alpha amino acids. N-acyl-alpha amino acids are compounds containing an alpha amino acid which bears an acyl group at its terminal nitrogen atom. N-Acetylproline can also be classified as an alpha amino acid or a derivatized alpha amino acid. Technically, N-Acetylproline is a biologically available N-terminal capped form of the proteinogenic alpha amino acid L-proline. N-acetyl amino acids can be produced either via direct synthesis of specific N-acetyltransferases or via the proteolytic degradation of N-acetylated proteins by specific hydrolases. N-terminal acetylation of proteins is a widespread and highly conserved process in eukaryotes that is involved in protection and stability of proteins. About 85% of all human proteins and 68% of all yeast proteins are acetylated at their N-terminus. The majority of eukaryotic N-terminal-acetylation reactions occur through N-acetyltransferase enzymes or NATs. In addition to the NAT enzymes and protein-based acetylation, N-acetylation of free proline can also occur. Many N-acetylamino acids, including N-acetylproline are classified as uremic toxins if present in high abundance in the serum or plasma. N-acetylproline in the body can cause kidney damage and contribute to tumorigenesis, L-proline can be obtained from the diet from foods that are high in protein such as meat, fish, and dairy. Once ingested, L-proline gets converted to N-acetylproline in the liver via NATs.

Proteins
N-alpha-acetyltransferase 15, NatA auxiliary subunit (NAA15, Q9BXJ9)

Compounds and other labels in the diagram
Acetyl-CoA; Coenzyme A; L-Proline; Protein

References
PMID 26317986, PMID 30054468, PMID 20613759, PMID 18287557, PMID 34986597